MNXR185073: reaction in the MetaNetX namespace

Reaction: 4-phosphopentanoyl-CoA (MNXM818744) = 3-pentenoyl-CoA (MNXM818745) + phosphate (MNXM9)
Mass and charge balanced.
Compounds:
- 4-phosphopentanoyl-CoA (MNXM818744; chebi:231934), C26H39N7O21P4S, charge -6, SMILES CC(CCC(=O)SCCNC(=O)CCNC(=O)[C@H](O)C(C)(C)COP(=O)([O-])OP(=O)([O-])OC[C@H]1O[C@@H](N2C=NC3=C2N=CN=C3N)[C@H](O)[C@@H]1OP(=O)([O-])[O-])OP(=O)([O-])[O-]
- 3-pentenoyl-CoA (MNXM818745; metacycM:CPD-20684), C26H38N7O17P3S, charge -4, SMILES C/C=C/CC(=O)SCCNC(=O)CCNC(=O)[C@H](O)C(C)(C)COP(=O)([O-])OP(=O)([O-])OC[C@H]1O[C@@H](N2C=NC3=C2N=CN=C3N)[C@H](O)[C@@H]1OP(=O)([O-])[O-]
- phosphate (MNXM9; chebi:43474), HO4P, charge -2, SMILES [H]OP(=O)([O-])[O-]

The same reaction in each source database:
- MetaCyc RXN-19188: 4-(phosphooxy)pentanoyl-CoA => 3-pentenoyl-CoA + phosphate
- ModelSEED rxn43301: 4-(phosphooxy)pentanoyl-CoA = Phosphate + 3-pentenoyl-CoA
